Doc2b (MGI:MGI:1100497)
GO-CAM causal activity model. Organism: Mus musculus.

Annotated activities:
- Doc2b has calcium ion binding [direct assay: PMID 21521611]
- Doc2b acts causally upstream of or within spontaneous neurotransmitter secretion [genetic interaction: PMID 21521611]